PITX1
Organism: Homo sapiens
Identifier: P78337
Protein name: Pituitary homeobox 1

Regulation collected from pathway and interaction resources:
- EGR1 (Early growth response protein 1) activates PITX1 [HPRD, SIGNOR; PMID 10082522, 19106114]
- PTPN1 (Tyrosine-protein phosphatase non-receptor type 1) inhibits PITX1 [SIGNOR; PMID 27752061]
- Signalling regulators without a cited paper, each activates PITX1: FASTK [PhosphoNetworks, Wang]
- DUX4 (Double homeobox protein 4) induces transcription of PITX1 [ExTRI, GOA, SIGNOR; PMID 17984056]
- MSX1 (Homeobox protein MSX-1) represses transcription of PITX1 [ExTRI, NTNU.Curated; PMID 16451220]
- STAT5A (Signal transducer and activator of transcription 5A) induces transcription of PITX1 [TFactS; PMID 16293640]
- STAT5B (Signal transducer and activator of transcription 5B) induces transcription of PITX1 [TFactS; PMID 16293640]
- p53-mRNA acts on PITX1 [ncRDeathDB; PMID 17762884]
- Dephosphorylation at Tyr160 by PTPN1 [SIGNOR; PMID 27752061]
- Dephosphorylation at Tyr179 by PTPN1 [SIGNOR; PMID 27752061]
- Binding partners, no direction known: DVL3 [HPRD, HuRI, IntAct, SPIKE; PMID 16189514, 32296183]; IPO13 [HuRI, IntAct; PMID 24722188, 32296183]; MAGED1 [HuRI, IntAct; PMID 24722188, 32296183]; NEUROD1 [HPRD, SPIKE; PMID 9343431, 16189514]; NR5A1 [HPRD, SPIKE; PMID 10369682, 16189514]; RBPMS [HINT, HPRD, IntAct, SPIKE; PMID 25910212, 16189514, 24722188, 25416956, 29892012, 31515488, 16713569]; RHOXF2 [HPRD, SPIKE; PMID 16189514]; SPAG8 [HuRI, IntAct; PMID 24722188, 32296183]; TRIM23 [HuRI, IntAct; PMID 24722188, 32296183]; ZBTB32 [HuRI, IntAct; PMID 24722188, 32296183]

Intercellular roles and location: intracellular